D-alanine---(R)-lactate ligase
KEGG ortholog K15739
Symbol: vanB, vanA, vanD
EC: 6.1.2.1

Reactions catalysed:
D-Alanine + (R)-Lactate + ATP <=> D-Alanyl-(R)-lactate + ADP + Orthophosphate (R09588)

Pathways:
Vancomycin resistance (map01502)
Two-component system (map02020)

Modules:
Vancomycin resistance, D-Ala-D-Lac type (M00651)

Functional classification:
KEGG Orthology (KO) > Brite Hierarchies > Protein families: signaling and cellular processes > Antimicrobial resistance genes
Enzymes > 6. Ligases > 6.1  Forming carbon-oxygen bonds > 6.1.2  acid-alcohol ligases (ester synthases) > 6.1.2.1  D-alanine---(R)-lactate ligase
Antimicrobial resistance genes > Gene sets > Vancomycin resistance modules > Vancomycin resistance, D-Ala-D-Lac type

References:
Meziane-Cherif D et al. Purification and characterization of the VanB ligase associated with type B vancomycin resistance in Enterococcus faecalis V583. FEBS Lett 354:140-2 (1994) PMID:7957913
Evers S and Courvalin P. Regulation of VanB-type vancomycin resistance gene expression by the VanS(B)-VanR (B) two-component regulatory system in Enterococcus faecalis V583. J Bacteriol 178:1302-9 (1996) PMID:8631706
Hong HJ et al. Characterization of an inducible vancomycin resistance system in Streptomyces coelicolor reveals a novel gene (vanK) required for drug resistance. Mol Microbiol 52:1107-21 (2004) doi:10.1111/j.1365-2958.2004.04032.x
